Candidate Homo sapiens genes, from OCR of the figure and alias matching: KDR, MAPK12, VEGFD, VEGFB, PGF, MAPK1, VEGFA, VEGFC, PIK3R6, NOS3, PLCZ1, PLCD3, PRKCZ, PIK3R5, MAPK14, MAPK13, MAPK9, PLCB1, PRKCQ, PRKCG, PLCB3, MAPK10, KRIT1, CA2, PLCD4, PRKCA, PRKCI, PLCB2, PRKCE, PLCE1, PRKCB, PRKCD, AKT1, AKT3, MAPK3, PIK3R4, PIK3R3, MAPK8, AKT2, PLCG2, PRKCH, PIK3CA, PRKD3, PIK3CG, MAPK11, PLCB4, PIK3CD, PLCD1, PIK3CB, PLCG1

Caption: Proposed pathways for the VEGF-induced induction of NO synthesis in endothelial cells and the actions in smooth muscle cells. VEGF induces immediate NO synthesis through the PLC-Ca2+/CaM pathway and the induction of delayed NO synthesis implies Akt/PKB and PKC activition (eNOS upregulation). In smooth muscle cells, NO increases cGMP leading to vasorelaxation and inhibits ribonucleotide reductase resulting in decreased proliferation
Paper: Therapeutic potential of nitric oxide donors in the prevention and treatment of angiogenesis-inhibitor-induced hypertension. Peter Kruzliak, et al. Angiogenesis. 2013 Apr;16(2):289-295. PMC3595470, F1
Pathway figure: Proposed pathways for the VEGF-induced induction of NO synthesis in endothelial cells and the actions in smooth muscle cells
